An enzyme

Name of this enzyme: Deleted entry
EC 3.1.4.32
Class: Hydrolases > Acting on ester bonds > Phosphoric-diester hydrolases

Comment:
* Deleted entry: endodeoxyribonuclease (ATP- and S-adenosylmethionine-dependent). See EC 3.1.21.3 type 1 site-specific deoxyribonuclease and EC 3.1.21.5 type III site-specific deoxyribonuclease

History:
* EC 3.1.4.32 created 1972, deleted 1978
